Curated chemical-gene interactions, Comparative Toxicogenomics Database (part 9 of 72)
Organism: Homo sapiens

- [Air Pollutants results in increased abundance of the compound analog] which results in decreased expression of CAMK1D mRNA (PMID 38156290)
- [Air Pollutants results in increased abundance of the compound] which results in decreased expression of CAMK1D mRNA (PMID 38156290)
- [Air Pollutants results in increased abundance of the compound analog] which results in decreased expression of CAMK2B mRNA (PMID 38156290)
- [Air Pollutants results in increased abundance of the compound] which results in decreased expression of CAMK2B mRNA (PMID 38156290)
- [[Gasoline co-treated with 1-Butanol] results in increased abundance of [the compound co-treated with Polycyclic Aromatic Hydrocarbons]] which results in increased expression of CAMK2B mRNA (PMID 29432896)
- [[Gasoline co-treated with Ethanol] results in increased abundance of [the compound co-treated with Polycyclic Aromatic Hydrocarbons]] which results in increased expression of CAMK2B mRNA (PMID 29432896)
- [Gasoline results in increased abundance of [the compound co-treated with Polycyclic Aromatic Hydrocarbons]] which results in increased expression of CAMK2B mRNA (PMID 29432896)
- [[Vehicle Emissions results in increased abundance of the compound] which co-treated with Allergens] results in increased expression of CAMK2B mRNA (PMID 38851342)
- [Air Pollutants results in increased abundance of the compound analog] which results in decreased expression of CAMK2N1 mRNA (PMID 38156290)
- [Air Pollutants results in increased abundance of the compound] which results in decreased expression of CAMK2N1 mRNA (PMID 37586242)
- [Air Pollutants results in increased abundance of the compound analog] which results in decreased expression of CAMK2N2 mRNA (PMID 38156290)
- [Air Pollutants results in increased abundance of the compound] which results in decreased expression of CAMK2N2 mRNA (PMID 38156290)
- [Air Pollutants results in increased abundance of the compound] which results in decreased expression of CAMLG mRNA (PMID 37586242)
- [Vehicle Emissions results in increased abundance of the compound] which results in increased expression of CAMLG mRNA (PMID 36877189)
- [Air Pollutants results in increased abundance of the compound] which results in decreased expression of CAMP mRNA (PMID 38200189)
- [Vehicle Emissions results in increased abundance of the compound] which results in increased expression of CAMSAP1 mRNA (PMID 36877189)
- [Air Pollutants results in increased abundance of the compound] which results in increased expression of CAMSAP3 mRNA (PMID 37586242)
- [Air Pollutants results in increased abundance of the compound analog] which results in increased expression of CAMTA2 mRNA (PMID 38156290)
- [Air Pollutants results in increased abundance of the compound] which results in increased expression of CAMTA2 mRNA (PMID 38156290)
- [[Gasoline co-treated with Ethanol] results in increased abundance of [the compound co-treated with Polycyclic Aromatic Hydrocarbons]] which results in decreased expression of CANX mRNA (PMID 29432896)
- [Vehicle Emissions results in increased abundance of the compound] which results in decreased expression of CANX mRNA (PMID 36877189)
- [Air Pollutants results in increased abundance of the compound] which results in decreased expression of CAP1 mRNA (PMID 37586242)
- [Vehicle Emissions results in increased abundance of the compound] which results in decreased expression of CAP1 mRNA (PMID 36877189)
- [Air Pollutants results in increased abundance of the compound] which results in decreased expression of CAP2 mRNA (PMID 37586242)
- [Air Pollutants results in increased abundance of the compound analog] which results in decreased expression of CAPN1 mRNA (PMID 38156290)
- [Air Pollutants results in increased abundance of the compound] which results in decreased expression of CAPN1 mRNA (PMID 38156290)
- [Vehicle Emissions results in increased abundance of the compound] which results in decreased expression of CAPN1 mRNA (PMID 36877189)
- [Air Pollutants results in increased abundance of the compound] which results in decreased expression of CAPN12 mRNA (PMID 38156290)
- [Air Pollutants results in increased abundance of the compound] which results in decreased expression of CAPN1-AS1 mRNA (PMID 38200189)
- [Air Pollutants results in increased abundance of the compound] which results in increased expression of CAPN3 mRNA (PMID 37586242)
- [Air Pollutants results in increased abundance of the compound analog] which results in increased expression of CAPN5 mRNA (PMID 38156290)
- [Air Pollutants results in increased abundance of the compound] which results in increased expression of CAPN5 mRNA (PMID 38156290)
- [Air Pollutants results in increased abundance of the compound] which results in increased expression of CAPN8 mRNA (PMID 37586242)
- [Vehicle Emissions results in increased abundance of the compound] which results in increased expression of CAPRIN1 mRNA (PMID 36877189)
- [Air Pollutants results in increased abundance of the compound analog] which results in decreased expression of CAPS mRNA (PMID 38156290)
- [Air Pollutants results in increased abundance of the compound analog] which results in decreased expression of CAPSL mRNA (PMID 38156290)
- [Air Pollutants results in increased abundance of the compound] which results in decreased expression of CAPSL mRNA (PMID 38156290)
- [Air Pollutants results in increased abundance of the compound] which results in decreased expression of CAPZA2 mRNA (PMID 37586242)
- [Air Pollutants results in increased abundance of the compound] which results in decreased expression of CAPZB mRNA (PMID 35653832)
- [[Gasoline co-treated with 1-Butanol] results in increased abundance of [the compound co-treated with Polycyclic Aromatic Hydrocarbons]] which results in increased expression of CARD10 mRNA (PMID 29432896)
- [[Gasoline co-treated with isobutyl alcohol] results in increased abundance of [the compound co-treated with Polycyclic Aromatic Hydrocarbons]] which results in increased expression of CARD10 mRNA (PMID 29432896)
- [Gasoline results in increased abundance of [the compound co-treated with Polycyclic Aromatic Hydrocarbons]] which results in increased expression of CARD10 mRNA (PMID 29432896)
- [Air Pollutants results in increased abundance of the compound analog] which results in decreased expression of CARD16 mRNA (PMID 38156290)
- [Air Pollutants results in increased abundance of the compound] which results in decreased expression of CARD16 mRNA (PMID 38156290)
- [Air Pollutants results in increased abundance of the compound] which results in decreased expression of CARD6 mRNA (PMID 37586242, 38156290)
- [Vehicle Emissions results in increased abundance of the compound] which affects the expression of CARD8 mRNA (PMID 36877189)
- [Air Pollutants results in increased abundance of the compound] which results in decreased expression of CARD8-AS1 mRNA (PMID 37586242)
- [Air Pollutants results in increased abundance of the compound] which results in decreased expression of CARHSP1 mRNA (PMID 38156290)
- [Vehicle Emissions results in increased abundance of the compound] which results in increased expression of CARM1 mRNA (PMID 36877189)
- [Air Pollutants results in increased abundance of the compound] which results in increased expression of CARMIL2 mRNA (PMID 37586242)
- [Air Pollutants results in increased abundance of the compound] which results in increased expression of CARMIL3 mRNA (PMID 37586242)
- [Vehicle Emissions results in increased abundance of the compound] which results in increased expression of CASK mRNA (PMID 36877189)
- [Air Pollutants results in increased abundance of the compound analog] which results in decreased expression of CASKIN2 mRNA (PMID 38156290)
- [Air Pollutants results in increased abundance of the compound] which results in decreased expression of CASKIN2 mRNA (PMID 38156290)
- 2-(1,3-benzodioxol-5-yl)-N-(5-methyl-4-(1-(2-methylbenzoyl)-2,3-dihydroindol-5-yl)-1,3-thiazol-2-yl)acetamide inhibits the reaction [peoniflorin inhibits the reaction [the compound results in increased cleavage of CASP1 protein]] (PMID 38705442)
- Acetylcysteine inhibits the reaction [[Peanut Oil results in increased abundance of the compound] which results in increased cleavage of CASP1 protein] (PMID 30878009)
- Acetylcysteine inhibits the reaction [[Peanut Oil results in increased abundance of the compound] which results in increased expression of CASP1 mRNA] (PMID 30878009)
- [Air Pollutants results in increased abundance of the compound] which results in decreased expression of CASP1 mRNA (PMID 38156290)
- N-(1,2,3,5,6,7-hexahydro-S-indacen-4-ylcarbamoyl)-4-(2-hydroxy-2-propanyl)-2-furansulfonamide inhibits the reaction [the compound results in increased cleavage of CASP1 protein] (PMID 33159583)
- N-(1,2,3,5,6,7-hexahydro-S-indacen-4-ylcarbamoyl)-4-(2-hydroxy-2-propanyl)-2-furansulfonamide inhibits the reaction [the compound results in increased expression of CASP1 protein] (PMID 32996690)
- NOTCH1 protein affects the reaction [the compound results in increased cleavage of CASP1 protein] (PMID 33159583)
- [Peanut Oil results in increased abundance of the compound] which results in increased cleavage of CASP1 protein (PMID 30878009)
- [Peanut Oil results in increased abundance of the compound] which results in increased expression of CASP1 mRNA (PMID 30878009)
- peoniflorin inhibits the reaction [the compound results in increased cleavage of CASP1 protein] (PMID 38705442)
- [Air Pollutants results in increased abundance of the compound] which results in decreased expression of CASP14 mRNA (PMID 38156290)
- [Air Pollutants results in increased abundance of the compound] which results in increased expression of CASP16P mRNA (PMID 37586242)
- [[Gasoline co-treated with 1-Butanol] results in increased abundance of [the compound co-treated with Polycyclic Aromatic Hydrocarbons]] which results in decreased expression of CASP2 mRNA (PMID 29432896)
- [[Gasoline co-treated with Ethanol] results in increased abundance of [the compound co-treated with Polycyclic Aromatic Hydrocarbons]] which results in decreased expression of CASP2 mRNA (PMID 29432896)
- [[Gasoline co-treated with isobutyl alcohol] results in increased abundance of [the compound co-treated with Polycyclic Aromatic Hydrocarbons]] which results in decreased expression of CASP2 mRNA (PMID 29432896)
- 3,7-dimethyl-1-propargylxanthine inhibits the reaction [Polydeoxyribonucleotides inhibits the reaction [the compound results in increased cleavage of CASP3 protein]] (PMID 32985769)
- [Air Pollutants results in increased abundance of [the compound co-treated with Carbon co-treated with Sulfur Dioxide co-treated with Nitrogen Oxides co-treated with Carbon Monoxide]] which results in increased expression of CASP3 mRNA (PMID 31268311)
- [Air Pollutants results in increased abundance of the compound] which results in decreased expression of CASP3 mRNA (PMID 37586242)
- [Air Pollutants results in increased abundance of the compound] which results in increased expression of CASP3 mRNA (PMID 36442402)
- CAT protein inhibits the reaction [the compound results in increased cleavage of CASP3 protein] (PMID 35872226)
- IL7R mRNA alternative form inhibits the reaction [the compound results in increased cleavage of CASP3 protein] (PMID 35303175)
- MIR1228 mRNA inhibits the reaction [the compound results in increased cleavage of and results in increased activity of CASP3 protein] (PMID 26867688)
- the compound results in increased cleavage of and results in increased activity of CASP3 protein (PMID 26867688, 34718062)
- [[the compound results in increased expression of KLF5 protein] which results in increased expression of CYP1A1 mRNA] which results in increased cleavage of CASP3 protein (PMID 33090513)
- the compound results in increased secretion of and results in increased cleavage of CASP3 protein (PMID 32985769)
- Polydeoxyribonucleotides inhibits the reaction [the compound results in increased secretion of and results in increased cleavage of CASP3 protein] (PMID 32985769)
- [Polystyrenes results in increased abundance of the compound] which results in increased expression of CASP3 protein (PMID 31756791)
- oxidized-L-alpha-1-palmitoyl-2-arachidonoyl-sn-glycero-3-phosphorylcholine promotes the reaction [the compound affects the expression of CASP4 mRNA] (PMID 17655762)
- the compound promotes the reaction [oxidized-L-alpha-1-palmitoyl-2-arachidonoyl-sn-glycero-3-phosphorylcholine affects the expression of CASP4 mRNA] (PMID 17655762)
- [Air Pollutants results in increased abundance of the compound] which results in decreased expression of CASP5 mRNA (PMID 38698414)
- [Air Pollutants results in increased abundance of the compound] which results in decreased expression of CASP6 mRNA (PMID 37586242)
- [Air Pollutants results in increased abundance of the compound] which results in decreased expression of CASP7 mRNA (PMID 37586242)
- [Air Pollutants results in increased abundance of [the compound co-treated with Carbon co-treated with Sulfur Dioxide co-treated with Nitrogen Oxides co-treated with Carbon Monoxide]] which results in increased expression of CASP8 mRNA (PMID 31268311)
- [Polystyrenes results in increased abundance of the compound] which results in increased expression of CASP8 protein (PMID 31756791)
- [Vehicle Emissions results in increased abundance of the compound] which results in increased expression of CASP8 mRNA (PMID 36877189)
- [Air Pollutants results in increased abundance of the compound] which results in decreased expression of CASP8AP2 mRNA (PMID 37586242)
- 3,7-dimethyl-1-propargylxanthine inhibits the reaction [Polydeoxyribonucleotides inhibits the reaction [the compound results in increased cleavage of CASP9 protein]] (PMID 32985769)
- [Air Pollutants results in increased abundance of [the compound co-treated with Carbon co-treated with Sulfur Dioxide co-treated with Nitrogen Oxides co-treated with Carbon Monoxide]] which results in increased expression of CASP9 mRNA (PMID 31268311)
- [Air Pollutants results in increased abundance of [the compound co-treated with Carbon co-treated with Sulfur Dioxide co-treated with Nitrogen Oxides]] which results in increased expression of CASP9 mRNA (PMID 31268311)
- [Air Pollutants results in increased abundance of the compound] which results in decreased methylation of CASP9 gene (PMID 36442402)
- [Air Pollutants results in increased abundance of the compound] which results in increased expression of CASP9 mRNA (PMID 36442402)
- MIR1228 mRNA inhibits the reaction [the compound results in increased cleavage of and results in increased activity of CASP9 protein] (PMID 26867688)
- the compound results in increased cleavage of and results in increased activity of CASP9 protein (PMID 26867688, 34718062)
- the compound results in increased secretion of and results in increased cleavage of CASP9 protein (PMID 32985769)
- pifithrin inhibits the reaction [the compound results in increased activity of CASP9 protein] (PMID 16946128)
- Polydeoxyribonucleotides inhibits the reaction [the compound results in increased secretion of and results in increased cleavage of CASP9 protein] (PMID 32985769)
- [Polystyrenes results in increased abundance of the compound] which results in increased expression of CASP9 protein (PMID 31756791)
- TRP53 protein affects the reaction [the compound results in increased activity of CASP9 protein] (PMID 16946128)
- [Vehicle Emissions results in increased abundance of the compound] which affects the expression of CAST mRNA (PMID 36877189)
- [Air Pollutants results in increased abundance of the compound] which results in decreased expression of CASTOR1 mRNA (PMID 38156290)
- [Air Pollutants results in increased abundance of the compound analog] which results in decreased expression of CASTOR2 mRNA (PMID 38156290)
- [Air Pollutants results in increased abundance of the compound] which results in decreased expression of CASTOR2 mRNA (PMID 38156290)
- Acetylcysteine inhibits the reaction [[Vehicle Emissions results in increased abundance of the compound] which results in increased expression of CAT protein] (PMID 28013216)
- [Acetylcysteine results in decreased abundance of Reactive Oxygen Species] inhibits the reaction [the compound results in increased activity of CAT protein] (PMID 27246665)
- [Air Pollutants results in increased abundance of the compound] which results in decreased expression of CAT protein (PMID 35795853)
- CAT gene SNP results in increased susceptibility to [Air Pollutants results in increased abundance of the compound] (PMID 30477822)
- [CAT gene SNP results in increased susceptibility to [Air Pollutants results in increased abundance of the compound]] which results in increased abundance of Homocysteine (PMID 30477822)
- CAT protein inhibits the reaction [the compound affects the localization of OCLN protein] (PMID 21122029)
- CAT protein inhibits the reaction [the compound results in increased expression of CSF2 mRNA] (PMID 21703343)
- CAT protein inhibits the reaction [the compound results in increased expression of IL1A mRNA] (PMID 21703343)
- CAT protein inhibits the reaction [the compound results in increased expression of MAP1LC3B protein] (PMID 35872226)
- CAT protein inhibits the reaction [the compound results in increased expression of NQO1 mRNA] (PMID 12730081)
- CAT protein inhibits the reaction [the compound results in increased phosphorylation of MAPK1 protein] (PMID 35872226)
- CAT protein inhibits the reaction [the compound results in increased phosphorylation of MAPK3 protein] (PMID 35872226)
- CAT protein inhibits the reaction [the compound results in increased phosphorylation of MAPK8 protein] (PMID 35872226)
- CAT protein inhibits the reaction [the compound results in increased secretion of CSF2 protein] (PMID 19460412)
- CAT protein inhibits the reaction [[Vehicle Emissions results in increased abundance of the compound] which results in increased expression of HMOX1 mRNA] (PMID 32525552)
- CAT protein inhibits the reaction [[Vehicle Emissions results in increased abundance of the compound] which results in increased expression of NQO1 mRNA] (PMID 32525552)
- salvianolic acid B inhibits the reaction [[Air Pollutants results in increased abundance of the compound] which results in decreased expression of CAT protein] (PMID 35795853)
- SIRT3 protein inhibits the reaction [the compound results in decreased activity of CAT protein] (PMID 27125970)
- ST2825 inhibits the reaction [[Air Pollutants results in increased abundance of the compound] which results in decreased expression of CAT protein] (PMID 35795853)
- [Vehicle Emissions results in increased abundance of the compound] which results in increased expression of CAT protein (PMID 28013216)
- [Air Pollutants results in increased abundance of the compound] which results in decreased expression of CATSPER1 mRNA (PMID 37586242)
- [Air Pollutants results in increased abundance of the compound] which results in increased expression of CATSPERH mRNA (PMID 37586242)
- [Air Pollutants results in increased abundance of the compound analog] which results in decreased expression of CAV1 mRNA (PMID 38156290)
- [Air Pollutants results in increased abundance of the compound] which results in decreased expression of CAV1 mRNA (PMID 37586242, 38156290)
- [[Gasoline co-treated with 1-Butanol] results in increased abundance of [the compound co-treated with Polycyclic Aromatic Hydrocarbons]] which results in decreased expression of CAV1 mRNA (PMID 29432896)
- [Gasoline results in increased abundance of [the compound co-treated with Polycyclic Aromatic Hydrocarbons]] which results in decreased expression of CAV1 mRNA (PMID 29432896)
- the compound results in increased expression of and results in increased localization of CAV1 protein (PMID 33090513)
- [Air Pollutants results in increased abundance of the compound] which results in decreased expression of CAV2 mRNA (PMID 38156290)
- [[Gasoline co-treated with 1-Butanol] results in increased abundance of [the compound co-treated with Polycyclic Aromatic Hydrocarbons]] which results in increased expression of CAV2 mRNA (PMID 29432896)
- [[Gasoline co-treated with isobutyl alcohol] results in increased abundance of [the compound co-treated with Polycyclic Aromatic Hydrocarbons]] which results in increased expression of CAV2 mRNA (PMID 29432896)
- [Gasoline results in increased abundance of [the compound co-treated with Polycyclic Aromatic Hydrocarbons]] which affects the expression of CAV2 mRNA (PMID 29432896)
- [Air Pollutants results in increased abundance of the compound analog] which results in decreased expression of CAVIN1 mRNA (PMID 38156290)
- [Air Pollutants results in increased abundance of the compound] which results in decreased expression of CAVIN1 mRNA (PMID 38156290)
- [Air Pollutants results in increased abundance of the compound analog] which results in decreased expression of CAVIN2 mRNA (PMID 38156290)
- [Air Pollutants results in increased abundance of the compound] which results in decreased expression of CAVIN2 mRNA (PMID 38156290, 38200189)
- [Air Pollutants results in increased abundance of the compound] which results in decreased expression of CAVIN3 mRNA (PMID 37586242)
- [Air Pollutants results in increased abundance of the compound] which results in decreased expression of CAVIN4 mRNA (PMID 37586242)
- [Air Pollutants results in increased abundance of the compound] which results in increased expression of CBARP mRNA (PMID 37586242, 38156290)
- [Air Pollutants results in increased abundance of the compound] which results in decreased expression of CBLL1 mRNA (PMID 37586242)
- [[Gasoline co-treated with 1-Butanol] results in increased abundance of [the compound co-treated with Polycyclic Aromatic Hydrocarbons]] which results in increased expression of CBS mRNA (PMID 29432896)
- [Gasoline results in increased abundance of [the compound co-treated with Polycyclic Aromatic Hydrocarbons]] which results in increased expression of CBS mRNA (PMID 29432896)
- 2-methyl-2H-pyrazole-3-carboxylic acid (2-methyl-4-o-tolylazophenyl)amide inhibits the reaction [the compound results in decreased expression of CBX1 mRNA] (PMID 28655636)
- [Air Pollutants results in increased abundance of the compound] which results in decreased expression of CBX1 mRNA (PMID 37586242)
- [Air Pollutants results in increased abundance of the compound] which results in decreased expression of CBX2 mRNA (PMID 38156290)
- [[Gasoline co-treated with 1-Butanol] results in increased abundance of [the compound co-treated with Polycyclic Aromatic Hydrocarbons]] which results in increased expression of CBX4 mRNA (PMID 29432896)
- [Air Pollutants results in increased abundance of the compound] which results in increased expression of CBY1 mRNA (PMID 38156290)
- [Air Pollutants results in increased abundance of the compound] which results in increased expression of CC2D1A mRNA (PMID 37586242)
- [Vehicle Emissions results in increased abundance of the compound] which affects the expression of CC2D1B mRNA (PMID 36877189)
- [Air Pollutants results in increased abundance of the compound] which results in decreased expression of CCBE1 mRNA (PMID 38156290)
- [Air Pollutants results in increased abundance of the compound] which results in decreased expression of CCDC102A mRNA (PMID 38156290)
- [Air Pollutants results in increased abundance of the compound] which results in increased expression of CCDC105 mRNA (PMID 37586242)
- [Air Pollutants results in increased abundance of the compound] which results in increased expression of CCDC106 mRNA (PMID 37586242)
- [Air Pollutants results in increased abundance of the compound] which results in decreased expression of CCDC112 mRNA (PMID 37586242)
- [Air Pollutants results in increased abundance of the compound] which results in decreased expression of CCDC115 mRNA (PMID 37586242)
- [[Gasoline co-treated with isobutyl alcohol] results in increased abundance of [the compound co-treated with Polycyclic Aromatic Hydrocarbons]] which results in decreased expression of CCDC12 mRNA (PMID 29432896)
- [Air Pollutants results in increased abundance of the compound] which results in decreased expression of CCDC121 mRNA (PMID 38156290)
- [Air Pollutants results in increased abundance of the compound] which results in increased expression of CCDC122 mRNA (PMID 38156290)
- 2-methyl-2H-pyrazole-3-carboxylic acid (2-methyl-4-o-tolylazophenyl)amide inhibits the reaction [the compound results in decreased expression of CCDC124 mRNA] (PMID 28655636)
- [Air Pollutants results in increased abundance of the compound analog] which results in decreased expression of CCDC124 mRNA (PMID 38156290)
- [Air Pollutants results in increased abundance of the compound] which results in increased expression of CCDC149 mRNA (PMID 38156290)
- [Air Pollutants results in increased abundance of the compound] which results in increased expression of CCDC153 mRNA (PMID 37586242)
- [Air Pollutants results in increased abundance of the compound] which results in decreased expression of CCDC157 mRNA (PMID 38156290)
- [Air Pollutants results in increased abundance of the compound] which results in increased expression of CCDC15-DT mRNA (PMID 38156290)
- [Air Pollutants results in increased abundance of the compound] which results in increased expression of CCDC163 mRNA (PMID 38156290)
- [Air Pollutants results in increased abundance of the compound] which results in increased expression of CCDC169 mRNA (PMID 38156290)
- [Air Pollutants results in increased abundance of the compound] which results in increased expression of CCDC174 mRNA (PMID 38156290)
- [Air Pollutants results in increased abundance of the compound analog] which results in increased expression of CCDC181 mRNA (PMID 38156290)
- [Air Pollutants results in increased abundance of the compound] which results in increased expression of CCDC181 mRNA (PMID 38156290)
- [Air Pollutants results in increased abundance of the compound] which results in decreased expression of CCDC183-AS1 mRNA (PMID 38200189)
- [Air Pollutants results in increased abundance of the compound] which results in increased expression of CCDC185 mRNA (PMID 37586242)
- [Air Pollutants results in increased abundance of the compound] which results in increased expression of CCDC18-AS1 mRNA (PMID 37586242)
- [Air Pollutants results in increased abundance of the compound] which results in decreased expression of CCDC24 mRNA (PMID 38156290)
- [[Gasoline co-treated with Ethanol] results in increased abundance of [the compound co-treated with Polycyclic Aromatic Hydrocarbons]] which results in increased expression of CCDC24 mRNA (PMID 29432896)
- 2-methyl-2H-pyrazole-3-carboxylic acid (2-methyl-4-o-tolylazophenyl)amide inhibits the reaction [the compound results in increased expression of CCDC25 mRNA] (PMID 28655636)
- [Air Pollutants results in increased abundance of the compound] which results in decreased expression of CCDC28A mRNA (PMID 37586242)
- [Air Pollutants results in increased abundance of the compound] which results in increased expression of CCDC28A mRNA (PMID 35653832)
- [Air Pollutants results in increased abundance of the compound analog] which results in decreased expression of CCDC28B mRNA (PMID 38156290)
- [Air Pollutants results in increased abundance of the compound] which results in decreased expression of CCDC28B mRNA (PMID 38156290)
- [Air Pollutants results in increased abundance of the compound] which results in decreased expression of CCDC47 mRNA (PMID 37586242)
- [Air Pollutants results in increased abundance of the compound] which results in decreased expression of CCDC50 mRNA (PMID 37586242)
- 2-methyl-2H-pyrazole-3-carboxylic acid (2-methyl-4-o-tolylazophenyl)amide inhibits the reaction [the compound results in decreased expression of CCDC51 mRNA] (PMID 28655636)
- [Air Pollutants results in increased abundance of the compound] which results in decreased expression of CCDC51 mRNA (PMID 37586242)
- [[Gasoline co-treated with isobutyl alcohol] results in increased abundance of [the compound co-treated with Polycyclic Aromatic Hydrocarbons]] which results in decreased expression of CCDC56 mRNA (PMID 29432896)
- [Air Pollutants results in increased abundance of the compound] which results in increased expression of CCDC57 mRNA (PMID 37586242)
- [Air Pollutants results in increased abundance of the compound] which results in decreased expression of CCDC69 mRNA (PMID 38156290)
- [Air Pollutants results in increased abundance of the compound] which results in increased expression of CCDC69 mRNA (PMID 37586242)
- [Air Pollutants results in increased abundance of the compound analog] which results in increased expression of CCDC71L mRNA (PMID 38156290)
- [Air Pollutants results in increased abundance of the compound] which results in increased expression of CCDC71L mRNA (PMID 38156290)
- [Air Pollutants results in increased abundance of the compound] which results in decreased expression of CCDC74A mRNA (PMID 38156290)
- 2-methyl-2H-pyrazole-3-carboxylic acid (2-methyl-4-o-tolylazophenyl)amide inhibits the reaction [the compound results in decreased expression of CCDC77 mRNA] (PMID 28655636)
- [Vehicle Emissions results in increased abundance of the compound] which results in decreased expression of CCDC77 mRNA (PMID 36877189)
- [Air Pollutants results in increased abundance of the compound analog] which results in decreased expression of CCDC80 mRNA (PMID 38156290)
- [Air Pollutants results in increased abundance of the compound] which results in decreased expression of CCDC80 mRNA (PMID 38156290)
- [[Gasoline co-treated with 1-Butanol] results in increased abundance of [the compound co-treated with Polycyclic Aromatic Hydrocarbons]] which results in increased expression of CCDC85B mRNA (PMID 29432896)

Compound: Particulate Matter (MeSH D052638)
